beta-hydroxyisovaleric acid
Mus musculus, Comparative Toxicogenomics Database, MeSH C004961

Effects on cell and tissue processes:
- [Podophyllotoxin affects carboxylic acid metabolic process] which results in increased abundance of beta-hydroxyisovaleric acid, in Heart (PMID 39706312)
